CellML model, repository Chaste/old_releases: Luo-Rudy Mammalian Ventricular Model I 1991

Publication: PMID 1709839

This model has been curated and unit checked and is known to replicate the published results in PCEnv and COR. A PCEnv session is also available for this model.
In 1991, Ching-hsing Luo and Yoram Rudy published a mathematical model of the ventricular cardiac action potential. This original model is the first of the two Luo-Rudy models, and it has subsequently come to be known as the Luo-Rudy I model. It is a significant update of the Beeler-Reuter mammalian ventricular model (1977) (see the figure below), and like the the Beeler-Reuter model, the Luo-Rudy I model uses Hodgkin-Huxley type equations to calculate ionic currents.
The complete original paper reference is cited below:
A Model of the Ventricular Cardiac Action Potential - Depolarisation, Repolarisation and Their Interaction, Ching-hsing Luo and Yoram Rudy, 1991 Circulation Research , 68, 1501-1526. PubMed ID: 1709839
The membrane physically contains the currents, as indicated by the blue arrows in . The currents act independently and are not connected to each other. Four of the channels encapsulate and contain further components which represent activation and inactivation gates. The addition of an encapsulation relationship informs modellers and processing software that the gates are important parts of the current model. It also prevents any other components that aren't also encapsulated by the parent component from connecting to its gates, effectively hiding them from the rest of the model.
The breakdown of the model into components and the definition of encapsulation and containment relationships between them is somewhat arbitrary. When considering how a model should be broken into components, modellers are encouraged to consider which parts of a model might be re-used and how the physiological elements of the system being modelled are naturally bounded. Containment relationships should be used to provide simple rendering information for processing software (ideally, this will correspond to the layout of the physical system), and encapsulation should be used to group sets of components into sub-models.

Component membrane
  values: V = -83.853 millivolt, R = 8314 joule per kilomole kelvin, T = 310 kelvin, F = 96484.6 coulomb per mole, C = 1 microF per cm2, stim_start = 100 millisecond, stim_end = 1e+11 millisecond, stim_period = 1000 millisecond, stim_duration = 2 millisecond, stim_amplitude = -25.5 microA per cm2
  FonRT = F / (R * T)
  I_stim = {stim_amplitude if time >= stim_start and time <= stim_end and time - stim_start - floor((time - stim_start) / stim_period) * stim_period <= stim_duration; otherwise 0}
  d(V)/dtime = (-1) / C * (I_stim + i_Na + i_si + i_K + i_K1 + i_Kp + i_b)
  potassium_currents = i_K + i_K1 + i_Kp
Component fast_sodium_current
  values: g_Na = 23 milliS per cm2
  E_Na = R * T / F * ln(Nao / Nai)
  i_Na = g_Na * m^3 * h * j * (V - E_Na)
Component fast_sodium_current_m_gate
  values: m = 0.00187018
  alpha_m = 0.32 * (V + 47.13) / (1 - exp((-0.1) * (V + 47.13)))
  beta_m = 0.08 * exp((-V) / 11)
  d(m)/dtime = alpha_m * (1 - m) - beta_m * m
Component fast_sodium_current_h_gate
  values: h = 0.980471
  alpha_h = {0.135 * exp((80 + V) / (-6.8)) if V < -40; otherwise 0}
  beta_h = {3.56 * exp(0.079 * V) + 310000 * exp(0.35 * V) if V < -40; otherwise 1 / (0.13 * (1 + exp((V + 10.66) / (-11.1))))}
  d(h)/dtime = alpha_h * (1 - h) - beta_h * h
Component fast_sodium_current_j_gate
  values: j = 0.987671
  alpha_j = {((-127140) * exp(0.2444 * V) - 3.474e-05 * exp((-0.04391) * V)) * (V + 37.78) / (1 + exp(0.311 * (V + 79.23))) if V < -40; otherwise 0}
  beta_j = {0.1212 * exp((-0.01052) * V) / (1 + exp((-0.1378) * (V + 40.14))) if V < -40; otherwise 0.3 * exp((-2.535e-07) * V) / (1 + exp((-0.1) * (V + 32)))}
  d(j)/dtime = alpha_j * (1 - j) - beta_j * j
Component slow_inward_current
  E_si = 7.7 - 13.0287 * ln(Cai / 1)
  i_si = 0.09 * d * f * (V - E_si)
Component slow_inward_current_d_gate
  values: d = 0.00316354
  alpha_d = 0.095 * exp((-0.01) * (V - 5)) / (1 + exp((-0.072) * (V - 5)))
  beta_d = 0.07 * exp((-0.017) * (V + 44)) / (1 + exp(0.05 * (V + 44)))
  d(d)/dtime = alpha_d * (1 - d) - beta_d * d
Component slow_inward_current_f_gate
  values: f = 0.994279
  alpha_f = 0.012 * exp((-0.008) * (V + 28)) / (1 + exp(0.15 * (V + 28)))
  beta_f = 0.0065 * exp((-0.02) * (V + 30)) / (1 + exp((-0.2) * (V + 30)))
  d(f)/dtime = alpha_f * (1 - f) - beta_f * f
Component time_dependent_potassium_current
  values: PR_NaK = 0.01833
  g_K = 0.282 * sqrt(Ko / 5.4)
  E_K = R * T / F * ln((Ko + PR_NaK * Nao) / (Ki + PR_NaK * Nai))
  i_K = g_K * X * Xi * (V - E_K)
Component time_dependent_potassium_current_X_gate
  values: X = 0.166477
  alpha_X = 0.0005 * exp(0.083 * (V + 50)) / (1 + exp(0.057 * (V + 50)))
  beta_X = 0.0013 * exp((-0.06) * (V + 20)) / (1 + exp((-0.04) * (V + 20)))
  d(X)/dtime = alpha_X * (1 - X) - beta_X * X
Component time_dependent_potassium_current_Xi_gate
  Xi = {2.837 * (exp(0.04 * (V + 77)) - 1) / ((V + 77) * exp(0.04 * (V + 35))) if V > -100; otherwise 1}
Component time_independent_potassium_current
  g_K1 = 0.6047 * sqrt(Ko / 5.4)
  E_K1 = R * T / F * ln(Ko / Ki)
  i_K1 = g_K1 * K1_infinity * (V - E_K1)
Component time_independent_potassium_current_K1_gate
  alpha_K1 = 1.02 / (1 + exp(0.2385 * (V - E_K1 - 59.215)))
  beta_K1 = (0.49124 * exp(0.08032 * (V + 5.476 - E_K1)) + 1 * exp(0.06175 * (V - (E_K1 + 594.31)))) / (1 + exp((-0.5143) * (V - E_K1 + 4.753)))
  K1_infinity = alpha_K1 / (alpha_K1 + beta_K1)
Component plateau_potassium_current
  values: g_Kp = 0.0183 milliS per cm2
  E_Kp = E_K1
  Kp = 1 / (1 + exp((7.488 - V) / 5.98))
  i_Kp = g_Kp * Kp * (V - E_Kp)
Component background_current
  values: E_b = -59.87 millivolt, g_b = 0.03921 milliS per cm2
  i_b = g_b * (V - E_b)
Component ionic_concentrations
  values: Nao = 140 millimolar, Nai = 18 millimolar, Ki = 145 millimolar, Ko = 5.4 millimolar
Component intracellular_calcium_concentration
  values: Cai = 0.0002 millimolar
  d(Cai)/dtime = (-0.0001) / 1 * i_si + 0.07 * (0.0001 - Cai)